SMARCC1: pathway-derived functional interactions
Reactome functional interaction network. Organism: Homo sapiens.

- SMARCC1 acts on [activation, catalysis] CCND1.
- SMARCC1 acts on [activation] CDK4, COPRS.
- SMARCC1 acts on [catalysis, same complex, shared input] TCF7L1, TCF7L2.
- SMARCC1 acts on [catalysis] AXIN1, EN1, EN2, H3-3A, H3C1, H3C15, H4C1, MMP7, MYC, MYCL, MYCN, PPARD, TBXT.
- SMARCC1 acts on [expression control] BATF, CD4, CTCFL, GTF2I, HNRNPR, HOXC10, IRF8, ITGB1BP1, JUNB, KDM5B, KLF1, LRPPRC, NIBAN2, NOTCH3, PCDHB5, PRMT1, SKAP1, SPI1, SUB1, USP20, ZC4H2, ZKSCAN2, ZNF280D.
- SMARCC1 is acted on by [expression control, same complex, same reaction, shared input] EP300.
- SMARCC1 is acted on by [expression control] NRF1.
- SMARCC1 is functionally linked, without direction, to [same complex, same reaction, shared input] CREBBP, PRMT5, WDR77.
- SMARCC1 is functionally linked, without direction, to [same complex, shared input] ACTB, ACTL6A, ACTL6B, ARID1A, ARID1B, ARID2, BCL11A, BCL11B, BCL7A, BCL7B, BCL7C, BCL9, BICRA, BICRAL, BRD7, BRD9, C19ORF84, CBFB, CHD3, CHD4, CTNNB1, DNMT3A, DNMT3L, DPF1, DPF2, DPF3, HDAC1, HDAC2, LEF1, MBD3, MITF, MTA1, MTA2, MTA3, PBRM1, PHF10, PIWIL4, PYGO1, PYGO2, RBBP4, RBBP7, RUNX1, SMAD1, SMAD4, SMARCA2, SMARCA4, SMARCB1, SMARCC2, SMARCD1, SMARCD2, SMARCD3, SMARCE1, SPOCD1, SS18, SS18L1.
- SMARCC1 is functionally linked, without direction, to [same reaction] AR, IRF4, NCOA1, USF1.
- SMARCC1 is inhibited by (-) [inhibition, same complex, shared input] NR3C1.